Pathway: lipoprotein biosynthesis (signal peptide cleavage)
Organism: Borrelia garinii subsp. bavariensis (strain ATCC BAA-2496 / DSM 23469 / PBi) (Borreliella bavariensis)

Class: Protein modification

Member: Lipoprotein signal peptidase, gene lspA (BG0482), UniProt Q661F0, EC 3.4.23.36
  Release of signal peptides from bacterial membrane prolipoproteins. Hydrolyzes -Xaa-Yaa-Zaa-|-(S,diacylglyceryl)Cys-, in which Xaa is hydrophobic (preferably Leu), and Yaa (Ala or Ser) and Zaa (Gly or Ala) have small, neutral side chains.
  Location: Cell inner membrane; Multi-pass membrane protein
  Function: This protein specifically catalyzes the removal of signal peptides from prolipoproteins.
  Evidence for the pathway: by sequence model
